Organism: Homo sapiens

Regulation collected from pathway and interaction resources:
- TAF1 (Transcription initiation factor TFIID subunit 1) acts on [this gene product] [HPRD, PhosphoPoint, Wang; PMID 14580349]
- Signalling regulators without a cited paper, each acts on [this gene product]: TRIM24 [PhosphoPoint]
- ESR1 (Estrogen receptor) regulates transcription of [this gene product] [HTRIdb; PMID 18414489]
- Binding partners, no direction known: APP [HINT, Lit-BM-17; PMID 20195357, 21832049]; COIL [HINT, HPRD, Lit-BM-17, SPIKE; PMID 16079131, 16713569]; DRAP1 [HPRD, HuRI, IntAct, SPIKE; PMID 16189514, 16713569, 21516116, 25416956, 32296183]; EEF1A1 [HPRD, SPIKE; PMID 16169070, 16713569]; GTF2A1 [HINT, Wang; PMID 33795473]; GTF2A2 [HINT, Wang; PMID 33795473]; GTF2B [DIP, HINT, HPRD, Lit-BM-17, Wang; PMID 7597030, 9611234]; KAT2A [DIP, Wang; PMID 12660246]; KMT2A [BioGRID, HPRD; PMID 10821850]; KPNA1 [HPRD, IntAct, SPIKE; PMID 16713569, 25416956]; KPNA6 [HPRD, HuRI, IntAct, Lit-BM-17, SPIKE; PMID 16713569, 32296183]; RNF138 [HPRD, SPIKE; PMID 16713569]; RPS14 [HINT, HPRD, IntAct, Lit-BM-17, SPIKE; PMID 23246961, 33961781, 16189514, 16713569]; TAF10 [HINT, HPRD, Wang; PMID 14580349, 23292512, 30442764, 33795473, 33958484, 36201575, 36414614, 38127763]; TAF11 [HINT, HPRD, Wang; PMID 33795473, 33958484, 36201575, 38127763, 14580349]; TAF12 [HINT, HPRD, Wang; PMID 23292512, 30442764, 33795473, 33958484, 33961781, 35271311, 36201575, 36414614, 38127763, 14580349]; TAF4 [HINT, HPRD, Wang; PMID 14580349, 23292512, 30442764, 33795473, 33958484, 36201575, 38127763]; TAF5 [HINT, HPRD, Wang; PMID 17355863, 23292512, 30442764, 30510221, 33795473, 33958484, 36201575, 38127763, 14580349, 9045704]; TAF6 [DIP, HINT, HPRD, Lit-BM-17, SPIKE, Wang; PMID 23292512, 7597030, 15601843, 15899866, 30442764, 30510221, 33795473, 33958484, 36201575, 38127763, 9611234, 14580349, 7667268, 11564863, 12453419, 16713569]; TAF6L [HINT, HPRD, HuRI, IntAct, Lit-BM-17, SPIKE; PMID 33961781, 36414614, 9674425, 16713569, 25416956, 32296183, 11564863]; TAF8 [HINT, HPRD; PMID 23292512, 30442764, 33795473, 33958484, 33961781, 36201575, 38127763, 14580349]; TBP [HINT, Wang; PMID 19240132, 35271311, 9674425]; TP53 [BioGRID, DIP, HINT, HPRD; PMID 11278372, 7761466, 7809597, 26282181]; UBA1 [HPRD, SPIKE; PMID 16713569]

Intercellular roles and location: intracellular

Target: TAF9
Identifier: Q16594
Protein name: Transcription initiation factor TFIID subunit 9